Organism: Homo sapiens
Source: Surfaceome, functional category of intercellular communication
Parent category: receptor

Members (68):
- ACVR1, ACVR1B, ACVR1C, ACVR2A, ACVR2B, ACVRL1, AMHR2, AXL, BMPR1A, BMPR2, CSF1R, DDR1, DDR2, EGFR, EPHA1, EPHA10, EPHA2, EPHA3, EPHA4, EPHA5, EPHA6, EPHA7, EPHA8, EPHB1, EPHB2, EPHB3, EPHB4, EPHB6, ERBB2, ERBB3, ERBB4, FGFR1, FGFR2, FGFR3, FGFR4, FLT1, FLT3, FLT4, GUCY2C, IGF1R, INSR, INSRR, KDR, KIT, LTK, MERTK, MET, MST1R, MUSK, NPR1
- NPR2, NPR3, NTRK1, NTRK2, NTRK3, PDGFRA, PDGFRB, PTK7, RET, ROR1, ROR2, ROS1, RYK, TEK, TGFBR1, TGFBR2, TIE1, TYRO3

Category: kinase